ARNTL (basic helix-loop-helix ARNT like 1)
Homo sapiens, TRRUST v2

Content: regulatory links found by sentence-based text mining and checked by hand

Activated targets (6):
- BHLHE40 (basic helix-loop-helix family member e40): PMID 19032342
- CRY1 (cryptochrome circadian regulator 1): PMID 22750052, 17660446
- CRY2 (cryptochrome circadian regulator 2): PMID 22750052, 17660446
- PER1 (period circadian regulator 1): PMID 17994337, 22750052, 17660446, 21479263
- PER2 (period circadian regulator 2): PMID 22750052, 17660446
- PER3 (period circadian regulator 3): PMID 22750052
